SynGO synapse annotation of Apba1
GO-CAM causal activity model. Organism: Mus musculus.
Rationale: Fig. 4 shows that Mint1 is highly concentrated in the presynaptic membrane, particularly at the active zone. 22/6/2017 Pim; Literal: "For the vast majority of synapses, immunolabeling of mint1 was highly concentrated in the presynaptic membrane, particularly at the active zone and to a lesser degree observed on SV as well in the presynaptic terminals (Fig. 4a,b). However, a very few synapses had significant immunoreactivity of mint1 in the postsynaptic density (PSD), but not in the presynaptic terminals (Fig. 4c). Among 200 synapses we looked over, one of them (0.5%) was postsynaptic-positive and the others were presynaptic-positive; no synapses were double-positive. Cytosol matrix and cytosolic surfaces of other membranous organelles such as mitochondria were not stained.". Experimental description: adult C57BL/6 mice

Annotated activities:
1. activity of Apba1 [electron microscopy, immunodetection assay: PMID 10971649]
   occurs in: presynaptic active zone membrane (part of glutamatergic synapse (part of hippocampal formation)) [PMID 10971649]

Gene products: Apba1